Kcnip3 (MGI:MGI:1929258)
GO-CAM causal activity model. Organism: Mus musculus.

Annotated activities:
- Kcnip3 has DNA binding [PMID 11792319]
- Kcnip3 has calcium-dependent protein binding; input Cln3 [PMID 17189291]
- Kcnip3 acts causally upstream of or within potassium ion transport [PMID 11161465]
- Kcnip3 acts causally upstream of or within negative regulation of DNA-templated transcription [PMID 11161465]
- Kcnip3 acts causally upstream of or within sensory perception of pain [PMID 11792319]
- Kcnip3 acts causally upstream of or within response to pain [PMID 11792319]
- Kcnip3 acts causally upstream of or within negative regulation of transcription by RNA polymerase II [PMID 11792319]
- Kcnip3 acts causally upstream of or within regulation of neuron apoptotic process [PMID 17189291]
- Kcnip3 acts causally upstream of or within behavioral response to pain [PMID 14534243]
- Kcnip3 has protein binding; input Cln3 [PMID 17189291]
Other statements:
- Kcnip3 (located in cytosol) [PMID 17189291]
- Kcnip3 (located in nucleus) [PMID 17189291]